A KEGG ortholog group

Functional classification:
KEGG Orthology (KO) > Brite Hierarchies > Protein families: genetic information processing > Chromosome and associated proteins
Chromosome and associated proteins > Eukaryotic type > Histone modification proteins > HDAC complexes > MiDAC complex

Name of this ortholog: deoxynucleotidyltransferase terminal-interacting protein 1
KEGG ortholog K08707
Symbol: DNTTIP1

Genes in model organisms:
Homo sapiens (human): DNTTIP1
Mus musculus (house mouse): Dnttip1
Rattus norvegicus (rat): Dnttip1
Danio rerio (zebrafish): dnttip1

References:
Yamashita N et al. Terminal deoxynucleotidyltransferase directly interacts with a novel nuclear protein that is homologous to p65. Genes Cells 6:641-52 (2001) PMID:11473582
